The AOP framwork on silica nanopariticles induced hepatoxicity
Adverse outcome pathway 463, AOP-Wiki

Events in order:
1. Key event: liver dysfunction [organ level]